Regulon: KdgR regulon
Organism: Thermotoga petrophila RKU-1
Source: RegPrecise 3
Regulator type: Transcription factor
Regulation mode: repressor
Size: 19 genes in 6 operons
Method: comparative genomics reconstruction; positions are relative to the first gene's start codon
Biological process: Glucuronate utilization
Effector: 2-keto-3-deoxygluconate
Regulator family: IclR
Regulator locus tag: Tpet_0859
Regulog: KdgR - Thermotogales

Regulated operons:
Operon xynA1-cenC
  Site: TTTGAAAGTTCCTTTCACA at -139 (score 6)
  xynA1 (Tpet_0863): Endo-1,4-beta-xylanase A precursor (EC 3.2.1.8)
  cenC (Tpet_0862): Carbohydrate-binding CenC domain protein
Operon uxaC-Tpet_0861
  Site: TGAGAAAACCATTTTCAAA at -32 (score 5.9)
  uxaC (Tpet_0860): Uronate isomerase (EC 5.3.1.12)
  Tpet_0861: hypothetical protein
Operon xtpF-xtpG-xtpK-xtpL-xtpE-aguA
  Site: TGTGAAAGGAACTTTCAAA at -199 (score 6)
  xtpF (Tpet_0864): Xylan oligosaccharide ABC transporter, permease component 1
  xtpG (Tpet_0865): Xylan oligosaccharide ABC transporter, permease component 2
  xtpK (Tpet_0866): Xylan oligosaccharide ABC transporter, ATP-binding protein 1
  xtpL (Tpet_0867): Xylan oligosaccharide ABC transporter, ATP-binding protein 2
  xtpE (Tpet_0868): Xylan oligosaccharide ABC transporter, substrate-binding component
  aguA (Tpet_0869): Alpha-glucuronidase (EC 3.2.1.139)
Operon kdgR
  Site: TTTGAAAATGGTTTTCTCA at -88 (score 5.9)
  kdgR (Tpet_0859): Predicted 2-keto-3-deoxygluconate-responsive regulator of glucuronate utilization, IclR family
Operon xloE-xloF-xloG-xloK-xloL-xyl3-axeA
  Site: TTTGAAATAATCTTTTACA at -136 (score 5.2)
  xloE (Tpet_0853): Xylose oligosaccharides ABC transporter, sugar-binding protein
  xloF (Tpet_0852): Xylose oligosaccharides ABC transporter, permease protein 1
  xloG (Tpet_0851): Xylose oligosaccharides ABC transporter, permease protein 2
  xloK (Tpet_0850): Xylose oligosaccharides ABC transporter, ATP-binding protein 1
  xloL (Tpet_0849): Xylose oligosaccharides ABC transporter, ATP-binding protein 2
  xyl3 (Tpet_0848): Beta-xylosidase (EC 3.2.1.37)
  axeA (Tpet_0847): Acetyl xylan esterase (EC 3.1.1.41)
Operon xynB
  Site: TGTAAAAGATTATTTCAAA at -103 (score 5.2)
  xynB (Tpet_0854): Endo-1,4-beta-xylanase B ( EC 3.2.1.8 )
